# PRPS2 (phosphoribosyl pyrophosphate synthetase 2)

Organism: Homo sapiens
Source: PhosphoSitePlus regulatory sites

Modified sites with a known effect (3):
- S180 phosphorylation: GGAKRVTsIADRLNV | function: protein conformation; activity, inhibited | process: cell growth, inhibited | note: tumor cell growth inhibited; converts PRPS1/2 hexamers to monomers | PMID 29074724
- T228 phosphorylation: DMADTCGtICHAADK | domain Pribosyl_synth | function: molecular association, regulation; enzymatic activity, induced | process: DNA repair, induced; cell growth, induced | other binding: Other (effect not reported) | note: inhibits ADP binding | PMID 34343500
- T285 phosphorylation: EDKMKHCtKIQVIDI | domain Pribosyl_synth | function: protein degradation; molecular association, regulation; ubiquitination | process: carcinogenesis, inhibited; cell growth, inhibited | protein binding: TRAF2 (induced) | PMID 34465890

Protein type: Carbohydrate Metabolism - pentose phosphate pathway; EC 2.7.6.1; Kinase, other; Nucleotide Metabolism - purine
UniProt: P11908
